A biochemical reaction

Equation
L-Pipecolate + Acceptor <=> (S)-2,3,4,5-Tetrahydropyridine-2-carboxylate + Reduced acceptor

Compounds
- Acceptor (C00028)
- Reduced acceptor (C00030)
- L-Pipecolate (C00408, C6H11NO2)
- (S)-2,3,4,5-Tetrahydropyridine-2-carboxylate (C00450, C6H9NO2)

Substrate-product pairs
- L-Pipecolate / (S)-2,3,4,5-Tetrahydropyridine-2-carboxylate (RC00083)

This reaction is L-pipecolate:(acceptor) 1,6-oxidoreductase.
KEGG reaction R02206

Enzymes
- L-pipecolate dehydrogenase (EC 1.5.99.3)

Cross-references
- RHEA: 19780
